Curated chemical-gene interactions, Comparative Toxicogenomics Database
Organism: Homo sapiens

Interactions in context:
- HNF1A protein promotes the reaction [baicalin results in decreased secretion of the compound] (PMID 32687838)
- HNF1A protein results in increased secretion of the compound (PMID 32687838)
- HNF4A protein promotes the reaction [baicalin results in decreased secretion of the compound] (PMID 32687838)

Effects on cell and tissue processes:
- [baicalin results in increased negative regulation of viral translation] which results in decreased secretion of the compound, in Hep G2 Cells (PMID 32687838)
- [entecavir results in increased positive regulation of viral translation] which results in increased secretion of the compound, in Hep G2 Cells (PMID 32687838)

Compound: Hepatitis B Surface Antigens (MeSH D006514)
